Organism: Methanopyrus kandleri (strain AV19 / DSM 6324 / JCM 9639 / NBRC 100938)

Member: Triosephosphate isomerase, gene tpiA (MK1664), UniProt Q8TUT9, EC 5.3.1.1
  D-glyceraldehyde 3-phosphate = dihydroxyacetone phosphate [RHEA:18585]
  Location: Cytoplasm
  Evidence for the pathway: by sequence model

Pathway: gluconeogenesis (carbohydrate biosynthesis) in Methanopyrus kandleri (strain AV19 / DSM 6324 / JCM 9639 / NBRC 100938).
